Schematic diagram of the regulative metabolic pathway of bilirubin related to ANIT and YCHD treatment
Yinchenhao Decoction Ameliorates Alpha-Naphthylisothiocyanate Induced Intrahepatic Cholestasis in Rats by Regulating Phase II Metabolic Enzymes and Transporters. Ya-Xiong Yi, et al. Front Pharmacol. 2018;9:510. PMC5962729, F7
